Pathway: pentose phosphate pathway
Organism: Leptospira biflexa serovar Patoc (strain Patoc 1 / Ames)

Class: Carbohydrate degradation

Sub-pathway: D-glyceraldehyde 3-phosphate and beta-D-fructose 6-phosphate from D-ribose 5-phosphate and D-xylulose 5-phosphate (non-oxidative stage)
Step 2 of 3: Transaldolase, gene tal (LBF_1413), UniProt B0SGW0, EC 2.2.1.2
  D-sedoheptulose 7-phosphate + D-glyceraldehyde 3-phosphate = D-erythrose 4-phosphate + beta-D-fructose 6-phosphate [RHEA:17053]
  Location: Cytoplasm
  Evidence for the pathway: by sequence model
